Reaction class: C1x-C2x:*-*:C2y+C8y-C2y+C8y; C1y-C2y:*-*:C1a+C2y+O2x-C1a+C2y+O2x
KEGG reaction class RC02067 (atom-type changes at the reaction centre, the different atoms and the matched atoms)

[Substrate-product pairs]
- (S)-DNPA / 6-Deoxydihydrokalafungin

[Reactions]
- (S)-DNPA <=> 6-Deoxydihydrokalafungin (R06695)

[Pathways]
- Biosynthesis of type II polyketide products (rn01057)
- Metabolic pathways (rn01100)
- Biosynthesis of secondary metabolites (rn01110)

[Orthologs]
- enoyl reductase (K14628)
- enoyl reductase (K14629)
